Prkd2, protein kinase D2 (Rattus norvegicus)
============================================

Lipid-related gene in the LIPID MAPS Proteome Database (LMP013091). Gene ID 292658. UniProt Q5XIS9.

Synonyms: RGD1308054;
Alternate names: serine/threonine-protein kinase D2; nPKC-D2;
Map Location: 1q21
EC Number: 2.7.11.13
Catalytic Activity: ATP + a protein = ADP + a phosphoprotein.
Cofactor: Name=Mg(2+); Xref=ChEBI:CHEBI:18420; Evidence= ;
Enzyme Regulation: Activated by DAG and phorbol esters. Phorbol- ester/DAG-type domains bind DAG, mediating translocation to membranes. Autophosphorylation of Ser-711 and phosphorylation of Ser-707 by PKC relieves auto-inhibition by the PH domain (By similarity)
Function: Serine/threonine-protein kinase that converts transient diacylglycerol (DAG) signals into prolonged physiological effects downstream of PKC, and is involved in the regulation of cell proliferation via MAPK1/3 (ERK1/2) signaling, oxidative stress- induced NF-kappa-B activation, inhibition of HDAC7 transcriptional repression, signaling downstream of T-cell antigen receptor (TCR) and cytokine production, and plays a role in Golgi membrane trafficking, angiogenesis, secretory granule release and cell adhesion. May potentiate mitogenesis induced by the neuropeptide bombesin by mediating an increase in the duration of MAPK1/3 (ERK1/2) signaling, which leads to accumulation of immediate-early gene products including FOS that stimulate cell cycle progression. In response to oxidative stress, is phosphorylated at Tyr-439 by ABL1, which leads to the activation of PRKD2 without increasing its catalytic activity, and mediates activation of NF-kappa-B. In response to the activation of the gastrin receptor CCKBR, is phosphorylated at Ser-244 by CSNK1D and CSNK1E, translocates to the nucleus, phosphorylates HDAC7, leading to nuclear export of HDAC7 and inhibition of HDAC7 transcriptional repression of NR4A1/NUR77. Upon TCR stimulation, is activated independently of ZAP70, translocates from the cytoplasm to the nucleus and is required for interleukin-2 (IL2) promoter up-regulation. During adaptive immune responses, is required in peripheral T-lymphocytes for the production of the effector cytokines IL2 and IFNG after TCR engagement and for optimal induction of antibody responses to antigens. In epithelial cells stimulated with lysophosphatidic acid (LPA), is activated through a PKC-dependent pathway and mediates LPA-stimulated interleukin-8 (IL8) secretion via a NF- kappa-B-dependent pathway. During TCR-induced T-cell activation, interacts with and is activated by the tyrosine kinase LCK, which results in the activation of the NFAT transcription factors. In the trans-Golgi network (TGN), regulates the fission of transport vesicles that are on their way to the plasma membrane and in polarized cells is involved in the transport of proteins from the TGN to the basolateral membrane. Plays an important role in endothelial cell proliferation and migration prior to angiogenesis, partly through modulation of the expression of KDR/VEGFR2 and FGFR1, two key growth factor receptors involved in angiogenesis. In secretory pathway, is required for the release of chromogranin-A (CHGA)-containing secretory granules from the TGN. Downstream of PRKCA, plays important roles in angiotensin-2- induced monocyte adhesion to endothelial cells (By similarity)
Ptm: Phosphorylation of Ser-873 correlates with the activation status of the kinase. Ser-707 is probably phosphorylated by PKC. Phosphorylation at Ser-244 by CSNK1D and CSNK1E promotes nuclear localization and substrate targeting. Phosphorylation at Ser-244, Ser-707 and Ser-711 is required for nuclear localization. Phosphorylated at Tyr-438 by ABL1 in response to oxidative stress (By similarity)
Similarity: Belongs to the protein kinase superfamily. CAMK Ser/Thr protein kinase family. PKD subfamily
Similarity: Contains 1 PH domain. {ECO:0000255 PROSITE- ProRule:PRU00145}.
Similarity: Contains 1 protein kinase domain
Similarity: Contains 2 phorbol-ester/DAG-type zinc fingers
Subcellular Location: Cytoplasm . Cell membrane {ECO:0000250}. Golgi apparatus, trans-Golgi network . Note=Translocation to the cell membrane is required for kinase activation. Accumulates in the nucleus upon CK1-mediated phosphorylation after activation of G-protein-coupled receptors. Nuclear accumulation is regulated by blocking nuclear export of active PRKD2 rather than by increasing import (By similarity)
Subunit: Interacts (via C-terminus) with LCK
KEGG pathways: Rap1 signaling pathway
GO function: ATP binding (IEA); metal ion binding (IEA); protein kinase C activity (IEA)
GO process: angiogenesis (IEA); cell adhesion (IEA); cell death (IEA); intracellular signal transduction (IEA); peptidyl-serine phosphorylation (IEA); positive regulation of angiogenesis (ISS); positive regulation of blood vessel endothelial cell migration (IEA); positive regulation of cell adhesion (ISS); positive regulation of CREB transcription factor activity (IEA); positive regulation of DNA biosynthetic process (ISS); positive regulation of endothelial cell chemotaxis by VEGF-activated vascular endothelial growth factor receptor signaling pathway (IEA); positive regulation of endothelial cell migration (ISS); positive regulation of endothelial cell proliferation (ISS); positive regulation of ERK1 and ERK2 cascade (ISS); positive regulation of fibroblast growth factor receptor signaling pathway (ISS); positive regulation of histone deacetylase activity (IEA); positive regulation of interleukin-2 production (ISS); positive regulation of interleukin-8 production (ISS); positive regulation of NF-kappaB transcription factor activity (ISS); positive regulation of peptidyl-serine phosphorylation (IEA); positive regulation of sequence-specific DNA binding transcription factor activity (ISS); positive regulation of T cell receptor signaling pathway (ISS); positive regulation of transcription from RNA polymerase II promoter (IEA); positive regulation of vascular endothelial growth factor receptor signaling pathway (ISS); protein autophosphorylation (IEA); T cell receptor signaling pathway (IEA)
GO component: Golgi apparatus (IEA); nucleus (IEA); plasma membrane (IEA)
Domains: Diacylglycerol/phorbol-ester binding; Pleckstrin homology domain; Pleckstrin homology-like domain; Protein kinase C-like, phorbol ester/diacylglycerol-binding domain; Protein kinase domain; Protein kinase, ATP binding site; Protein kinase-like domain; Protein_Kinase_C_mu-related; Serine/threonine-protein kinase, active site; Serine/threonine/dual specificity protein kinase, catalytic domain